Relations of Homo sapiens MYBBP1A in PhosphoSitePlus, through Pathway Commons

MYBBP1A has its phosphorylation controlled by AURKA [PMID 18669648, 20177074, 20860994, 21712546, 21857030, 21983960 and 8 more]; AURKB [PMID 18669648, 20177074, 20860994, 21712546, 21857030, 21983960 and 8 more]; CHEK1 [PMID 16964243, 18669648, 19276368, 19690332, 19691289, 20068231 and 13 more].